Organisms with evidence: Saccharomyces cerevisiae, Homo sapiens, Arabidopsis thaliana, Bacillus subtilis, Pseudomonas aeruginosa, Escherichia coli str. K-12 substr. MG1655, Mycobacterium tuberculosis H37Rv, Bifidobacterium longum, Lactococcus lactis, Solanum tuberosum, Yersinia enterocolitica (type O:8), Saccharopolyspora spinosa, Haloferax volcanii, Streptomyces antibioticus, Saccharopolyspora erythraea NRRL 2338, Escherichia coli, Streptomyces sp. KCTC 0041BP, Aneurinibacillus thermoaerophilus, Streptomyces venezuelae, Actinoalloteichus caeruleus, Streptomyces argillaceus, Streptomyces ravidus, Streptomyces fradiae, Streptomyces peucetius subsp. caesius, Sulfurisphaera tokodaii, Micromonospora megalomicea, Streptomyces venezuelae ATCC 10712, Escherichia coli O7:K1, Shewanella denitrificans OS217, Thermoanaerobacterium thermosaccharolyticum, Aggregatibacter actinomycetemcomitans, Anoxybacteroides tepidamans
Source: MetaCyc
The source copy stores no step order; order and directions below are inferred from shared metabolites.

Reactions in order:
1. D-glucopyranose 6-phosphate <=> α-D-glucopyranose 1-phosphate (EC 5.4.2.2)
   enzyme: phosphoglucomutase [Saccharomyces cerevisiae], encoded by PGM2 (YMR105C); inhibited by Li+
   enzyme: phosphoglucomutase [Homo sapiens], encoded by PGM2 (MSTP006)
   enzyme: phosphoglucomutase [Arabidopsis thaliana], encoded by PGM (At5g51820)
   enzyme: phosphoglucomutase [Saccharomyces cerevisiae], encoded by PGM1 (YKL127W)
   enzyme: α-phosphoglucomutase [Bacillus subtilis], encoded by pgcA (BSU09310)
   enzyme: phosphoglucomutase [Pseudomonas aeruginosa], encoded by algC (PA5322); cofactors: Mg2+
   enzyme: α-phosphoglucomutase, gene not recorded (protein StpPGM)
   enzyme: phosphoglucomutase [Homo sapiens], encoded by PGM2 (MSTP006); activated by Mg2+ (allosteric)
   enzyme: phosphoglucomutase [Escherichia coli], encoded by pgm (b0688); cofactors: Mg2+; activated by α-glucose 1,6-bisphosphate, L-cysteine; inhibited by acetyl-CoA (noncompetitive), GTP (noncompetitive), Be2+, p-chloromercuribenzoate, α-glucose 1,6-bisphosphate (competitive), Mn2+, Fe2+, dTDP (noncompetitive), α-D-glucopyranose 1-phosphate (competitive), Cu+, coenzyme A (noncompetitive), Al3+; located in cytosol
   enzyme: phosphoglucomutase [Mycobacterium tuberculosis], encoded by pgmA (I6Y2G3); inhibited by β-D-fructose 2,6-bisphosphate (competitive); located in cytosol
   enzyme: phosphoglucomutase [Homo sapiens], encoded by PGM1 (P36871); cofactors: Mg2+; located in cytoplasm
   enzyme: phosphoglucomutase [Bifidobacterium longum], encoded by pgmA
   enzyme: phosphoglucomutase [Lactococcus lactis], encoded by pgmA
   enzyme: phosphoglucomutase [Solanum tuberosum], encoded by pgm II
   enzyme: phosphoglucomutase [Yersinia enterocolitica (type O:8)], encoded by pgm (A1JQP9)
2. dTTP + α-D-glucopyranose 1-phosphate + H+ => dTDP-α-D-glucose + diphosphate (EC 2.7.7.24)
   enzyme: dTDP-glucose pyrophosphorylase [Escherichia coli], encoded by rffH (b3789); located in cytosol
   enzyme: glucose-1-phosphate thymidylyltransferase [Saccharopolyspora spinosa], encoded by gtt (Q93EK1)
   enzyme: glucose-1-phosphate thymidylyltransferase [Haloferax volcanii], encoded by agl11 (HVO_2057)
   enzyme: glucose-1-phosphate thymidylyltransferase [Streptomyces antibioticus], encoded by oleS (Q9RR29)
   enzyme: glucose-1-phosphate thymidylyltransferase [Saccharopolyspora erythraea], encoded by rfbA (A4FPS2)
   enzyme: glucose-1-phosphate thymidylyltransferase [Escherichia coli], encoded by rmlA (Q6E7F3)
   enzyme: glucose-1-phosphate thymidylyltransferase [Streptomyces sp. KCTC 0041BP], encoded by gerD (Q331R2)
   enzyme: glucose-1-phosphate thymidylyltransferase [Aneurinibacillus thermoaerophilus], encoded by rmlA (Q6T1W3)
   enzyme: glucose-1-phosphate thymidylyltransferase [Streptomyces venezuelae], encoded by desIII (Q9ZGH2), jadQ
   enzyme: glucose-1-phosphate thymidylyltransferase [Actinoalloteichus caeruleus], encoded by novV (Q9L9E6)
   enzyme: dTDP-glucose pyrophosphorylase [Escherichia coli], encoded by rfbA (b2039); cofactors: Mg2+; inhibited by UDP-D-glucose (competitive), diphosphate, dTDP-β-L-rhamnose, dTDP-α-D-glucose; located in cytosol
   enzyme: glucose-1-phosphate thymidylyltransferase, gene not recorded
   enzyme: glucose-1-phosphate thymidylyltransferase [Streptomyces argillaceus], encoded by mtmD (Q194R4)
   enzyme: glucose-1-phosphate thymidylyltransferase [Streptomyces ravidus], encoded by ravd (D1H0J0)
   enzyme: glucose-1-phosphate thymidylyltransferase [Streptomyces fradiae], encoded by tylA1 (Q54143)
   enzyme: glucose-1-phosphate thymidylyltransferase [Streptomyces peucetius subsp. caesius], encoded by dnmL (C6K8M0)
   enzyme: glucose-1-phosphate thymidylyltransferase [Sulfolobus tokodaii], encoded by ST0452 (STK_04520); cofactors: Mg2+
   enzyme: glucose-1-phosphate thymidylyltransferase [Micromonospora megalomicea], encoded by megL
3. dTDP-α-D-glucose => H2O + dTDP-4-dehydro-6-deoxy-α-D-glucopyranose (EC 4.2.1.46)
   enzyme: dTDP-glucose 4,6-dehydratase [Streptomyces sp. KCTC 0041BP], encoded by gerE (Q331R3); cofactors: NAD+
   enzyme: dTDP-glucose 4,6-dehydratase [Escherichia coli], encoded by rmlB (Q6E7F4)
   enzyme: dTDP-glucose 4,6-dehydratase [Aneurinibacillus thermoaerophilus], encoded by rmlB (Q6T1W2)
   enzyme: dTDP-glucose 4,6-dehydratase [Streptomyces venezuelae], encoded by desIV (Q9ZGH3), jadT (Q939Q5)
   enzyme: dTDP-glucose 4,6-dehydratase [Actinoalloteichus caeruleus], encoded by novT (Q9L9E8)
   enzyme: dTDP-glucose 4,6-dehydratase, gene not recorded
   enzyme: dTDP-glucose 4,6-dehydratase [Streptomyces fradiae], encoded by tylA2 (Q54144)
   enzyme: dTDP-glucose 4,6-dehydratase [Escherichia coli], encoded by rfbB (b2041); cofactors: NAD+; inhibited by R'C(R)SH, dTDP-6-deoxy-α-D-glucose (competitive); located in cytosol
   enzyme: dTDP-glucose 4,6-dehydratase [Streptomyces argillaceus], encoded by mtmE (Q194R3)
   enzyme: dTDP-D-glucose 4,6-dehydratase [Streptomyces peucetius subsp. caesius], encoded by dnmM (Q9R5L1); cofactors: NAD+
   enzyme: dTDP-glucose 4,6-dehydratase [Streptomyces ravidus], encoded by ravE (D1H0J1); cofactors: NAD+
   enzyme: dTDP-glucose 4,6-dehydratase [Streptomyces antibioticus], encoded by oleE (Q9RR28)
   enzyme: dTDP-glucose-4,6-dehydratase [Haloferax volcanii], encoded by agl12 (HVO_2059)
   enzyme: dTDP-glucose 4,6-dehydratase [Saccharopolyspora erythraea], encoded by gdh (Q54116); cofactors: NAD+; inhibited by dTTP (competitive), dTDP (competitive)
   enzyme: dTDP-glucose 4,6-dehydratase [Escherichia coli], encoded by rffG (b3788); cofactors: NAD+; located in cytosol
   enzyme: dTDP-glucose 4,6-dehydratase [Saccharopolyspora spinosa], encoded by gdh (Q93EK0); activated by NAD+
   enzyme: dTDP-glucose 4,6-dehydratase [Micromonospora megalomicea], encoded by megM
4. dTDP-viosamine + 2-oxoglutarate <=> dTDP-4-dehydro-6-deoxy-α-D-glucopyranose + L-glutamate (EC 2.6.1.33)
   enzyme: dTDP-4-amino-4,6-dideoxy-D-glucose transaminase [Streptomyces venezuelae], encoded by desI (Q9ZGH0); cofactors: pyridoxal 5'-phosphate
   enzyme: dTDP-4-amino-4,6-dideoxy-D-glucose transaminase [Saccharopolyspora erythraea], encoded by eryCIV (A4F7N3)
   enzyme: dTDP-4-amino-4,6-dideoxy-D-glucose transaminase [Escherichia coli O7:K1], encoded by vioA (Q9XCW4); cofactors: pyridoxal 5'-phosphate; inhibited by Co2+
5. dTDP-4-amino-4,6-dideoxy-α-D-galactose + 2-oxoglutarate <=> dTDP-4-dehydro-6-deoxy-α-D-glucopyranose + L-glutamate (EC 2.6.1.59)
   enzyme: dTDP-4-dehydro-6-deoxy-D-glucose transaminase [Escherichia coli], encoded by wecE (b3791); cofactors: pyridoxal 5'-phosphate; located in cytosol
6. dTDP-4-dehydro-6-deoxy-α-D-glucopyranose => dTDP-3-dehydro-6-deoxy-α-D-galactopyranose (EC 5.3.2.3)
   enzyme: dTDP-6-deoxy-3,4-keto-hexulose isomerase [Shewanella denitrificans OS217], encoded by fdtD (Q12KT8)
   enzyme: dTDP-6-deoxy-3,4-keto-hexulose isomerase [Streptomyces ravidus], encoded by ravIM (D1H0I6)
   enzyme: dTDP-6-deoxy-3,4-keto-hexulose isomerase [Aneurinibacillus thermoaerophilus], encoded by fdtA (Q6T1W8)
   follows step 3, 4
7. dTDP-3-dehydro-6-deoxy-α-D-galactopyranose + L-glutamate <=> dTDP-3-amino-3,6-dideoxy-α-D-galactopyranose + 2-oxoglutarate (EC 2.6.1.90)
   enzyme: dTDP-3-amino-3,6-dideoxy-α-D-galactopyranose transaminase, gene not recorded (protein dTDP-3-amino-3,6-dideoxy-α-D-galactopyranose transaminase monomer); cofactors: pyridoxal 5'-phosphate
   enzyme: dTDP-3-amino-3,6-dideoxy-α-D-galactopyranose transaminase [Aneurinibacillus thermoaerophilus], encoded by fdtB (Q6T1W6)
   enzyme: dTDP-3-amino-3,6-dideoxy-alpha-D-galactopyranose transaminase [Streptomyces ravidus], encoded by ravAMT
8. acetyl-CoA + dTDP-3-amino-3,6-dideoxy-α-D-galactopyranose => coenzyme A + dTDP-3-acetamido-α-D-fucose + H+ (EC 2.3.1.197)
   enzyme: dTDP-3-amino-3,6-dideoxy-α-D-galactopyranose 3-N-acetyltransferase [Aneurinibacillus thermoaerophilus], encoded by fdtC (Q6T1W7)
   enzyme: dTDP-3-amino-3,6-dideoxy-α-D-galactopyranose 3-N-acetyltransferase [Shewanella denitrificans OS217], encoded by fdtD (Q12KT8)
9. dTDP-4-dehydro-6-deoxy-α-D-glucopyranose => dTDP-3-dehydro-6-deoxy-α-D-glucopyranose (EC 5.3.2.4)
   enzyme: TDP-4-oxo-6-deoxy-α-D-glucose-3,4-oxoisomerase [Thermoanaerobacterium thermosaccharolyticum], encoded by qdtA (Q6TFC5)
   enzyme: TDP-4-oxo-6-deoxy-α-D-glucose-3,4-oxoisomerase, gene not recorded (protein TDP-4-oxo-6-deoxy-α-D-glucose-3,4-oxoisomerase monomer)
   enzyme: TDP-4-oxo-6-deoxy-alpha-D-glucose-3,4-oxoisomerase [Streptomyces fradiae], encoded by tyl1a
   follows step 3, 4, 5
10. dTDP-3-dehydro-6-deoxy-α-D-glucopyranose + L-glutamate <=> dTDP-3-amino-3,6-dideoxy-α-D-glucopyranose + 2-oxoglutarate (EC 2.6.1.89)
   enzyme: dTDP-3-amino-3,6-dideoxy-α-D-glucopyranose transaminase [Streptomyces fradiae], encoded by tylB (Q54142); cofactors: pyridoxal 5'-phosphate
   enzyme: dTDP-3-amino-3,6-dideoxy-α-D-glucopyranose transaminase [Thermoanaerobacterium thermosaccharolyticum], encoded by qdtB (Q6TFC4); cofactors: pyridoxal 5'-phosphate
11. dTDP-3-amino-3,6-dideoxy-α-D-glucopyranose + acetyl-CoA => dTDP-3-acetamido-3,6-dideoxy-α-D-glucopyranose + coenzyme A + H+ (EC 2.3.1.-)
   enzyme: dTDP-3-amino-3,6-dideoxy-α-D-glucopyranose:acetyl-CoA acetyltransferase [Thermoanaerobacterium thermosaccharolyticum], encoded by qdtC (Q6TFC6)
12. dTDP-4-dehydro-6-deoxy-α-D-glucopyranose => dTDP-4-dehydro-β-L-rhamnose (EC 5.1.3.13)
   enzyme: dTDP-4-dehydrorhamnose 3,5-epimerase [Escherichia coli], encoded by rfbC (b2038); located in cytosol
   enzyme: dTDP-4-dehydrorhamnose 3,5-epimerase [Streptomyces peucetius subsp. caesius], encoded by dnmU (O33707)
   enzyme: dTDP-4-keto-6-deoxyglucose 3,5-epimerase [Saccharopolyspora spinosa], encoded by epi (Q93EK2)
   enzyme: dTDP-4-dehydro-6-deoxy-glucose-3,5-epimerase [Haloferax volcanii], encoded by agl13 (HVO_2056)
   enzyme: dTDP-α-L-rhamnose synthase [Arabidopsis thaliana], encoded by UER1 (At1g63000)
   enzyme: dTDP-4-dehydro-6-deoxy-α-D-glucose 3,5-epimerase [Actinoalloteichus caeruleus], encoded by novW (Q9L9E5)
   follows step 3, 4, 5
13. dTDP-β-L-rhamnose + NADP+ <=> dTDP-4-dehydro-β-L-rhamnose + NADPH + H+ (EC 1.1.1.133)
   enzyme: dTDP-α-L-rhamnose synthase [Arabidopsis thaliana], encoded by UER1 (At1g63000)
   enzyme: dTDP-4-dehydrorhamnose reductase [Haloferax volcanii], encoded by agl14 (HVO_2058)
   enzyme: dTDP-4-dehydrorhamnose reductase [Saccharopolyspora spinosa], encoded by kre (Q93EJ9)
14. dTDP-4-dehydro-β-L-rhamnose + NADH + H+ => dTDP-L-pneumose + NAD+ (EC 1.1.1.339)
   enzyme: dTDP-6-deoxy-L-talose 4-dehydrogenase [Aggregatibacter actinomycetemcomitans], encoded by tll (O66251)
   follows step 12
15. dTDP-4-dehydro-6-deoxy-α-D-glucopyranose + NADPH + H+ => dTDP-α-D-fucopyranose + NADP+ (EC 1.1.1.266)
   enzyme: dTDP-4-dehydro-6-deoxyglucose reductase [Anoxybacteroides tepidamans], encoded by fcd (A2BD24)
   follows step 3, 4, 5
16. dTDP-4-dehydro-6-deoxy-α-D-glucopyranose + NAD(P)H + H+ => dTDP-α-D-fucopyranose + NAD(P)+ (EC 1.1.1.266)
   enzyme: dTDP-4-dehydro-6-deoxyglucose reductase [Escherichia coli], encoded by fcf1 (Q6E7F2); inhibited by Cu2+
   follows step 3, 4, 5
17. dTDP-α-D-fucopyranose <=> dTDP-D-β-fucofuranose (EC 5.4.99.59)
   enzyme: dTDP-fucopyranose mutase [Escherichia coli], encoded by fcf2 (Q6E7F1)
   follows step 15
18. acetyl-CoA + dTDP-viosamine => coenzyme A + dTDP-N-acetylviosamine + H+ (EC 2.3.1.209)
   enzyme: dTDP-4-amino-4,6-dideoxy-D-glucose acetyltransferase [Escherichia coli O7:K1], encoded by vioB (Q9XCW3); inhibited by Fe2+
19. dTDP-4-amino-4,6-dideoxy-α-D-galactose + acetyl-CoA => H+ + dTDP-4-acetamido-4,6-dideoxy-α-D-galactose + coenzyme A (EC 2.3.1.210)
   enzyme: dTDP-4-amino-4,6-dideoxy-D-galactose acyltransferase [Escherichia coli], encoded by rffC (b3790); located in cytosol

Genes (68): PGM2, PGM, PGM1, pgcA, algC, pgm, pgmA, pgm II, rffH, gtt, agl11, oleS, rfbA, rmlA, gerD, desIII, novV, mtmD, ravd, tylA1, dnmL, ST0452, megL, jadQ, gerE, rmlB, desIV, novT, tylA2, rfbB, jadT, mtmE, dnmM, ravE, oleE, agl12, gdh, rffG, megM, desI, eryCIV, vioA, wecE, fdtD, ravIM, fdtA, fdtB, ravAMT, fdtC, qdtA, tyl1a, tylB, qdtB, qdtC, rfbC, dnmU, epi, agl13, UER1, novW, agl14, kre, tll, fcd, fcf1, fcf2, vioB, rffC

This is the pathway superpathway of dTDP-glucose-derived O-antigen building blocks biosynthesis

Identifier: PWY-7317
Pathway class: dTDP-sugar Biosynthesis
Sub-pathways: dTDP-beta-L-rhamnose biosynthesis; dTDP-3-acetamido-alpha-D-fucose biosynthesis; dTDP-beta-D-fucofuranose biosynthesis; dTDP-N-acetylthomosamine biosynthesis; dTDP-N-acetylviosamine biosynthesis; dTDP-3-acetamido-3,6-dideoxy-alpha-D-glucose biosynthesis
Expected taxonomic range: Bacteria
Key reactions: dTDP-4-amino-4,6-dideoxy-D-glucose acetyltransferase; bifunctional ketoisomerase / Nacetyltransferase; dTDP-3-amino-3,6-dideoxy-alpha-D-glucopyranose:acetyl-CoA acetyltransferase
